Fahd1 (MGI:MGI:1915886)
GO-CAM causal activity model. Organism: Mus musculus.

Other statements:
- Fahd1 (located in mitochondrial inner membrane) [PMID 12865426]
- Fahd1 (located in mitochondrion (part of brain)) [PMID 14651853]
- Fahd1 (located in mitochondrion (part of heart)) [PMID 14651853]
- Fahd1 (located in mitochondrion (part of liver)) [PMID 14651853]
- Fahd1 (located in mitochondrion (part of metanephros)) [PMID 14651853]
- Fahd1 (located in mitochondrion) [PMID 18614015]